Identification and targeting of the ATF6 UPR signaling pathway
Small molecule strategies to harness the unfolded protein response: where do we go from here?. Julia M. D. Grandjean, et al. J Biol Chem. 2020 Nov 13;295(46):15692-15711. PMC7667976, F4

Identification and targeting of the ATF6 UPR signaling pathway. A, mechanism of ATF6 activation and downstream transcriptional signaling. B, domain architecture of ATF6, including the N-terminal bZIP transcription factor domain, the transmembrane domain (TM), and the luminal domain. Upon ATF6 activation, the N-terminal cytosolic domain containing the leucine zipper motif is liberated via processing in the golgi as shown in A, resulting in release of the active ATF6 transcription factor. Specific inhibiting (red) or activating (blue) mutations in ATF6 implicated in achromatopsia are indicated. C, structures of ATF6 inhibitors, including the S1P inhibitors PF429242 and AEBSF and the selective ATF6 inhibitor Ceapin-A7. D, structures of ATF6-activating compounds BiX, AA147, and AA263.
